role of β-arrestins in the activation and targeting of map kinases

Organism: Homo sapiens
Source: BioCarta (as imported by the Pathway Interaction Database) barrmapkpathway

Steps (the source gives no order; links and order are inferred where one step's product is used by another):

Reaction 1: Complex assembly
Inputs: Ligand [extracellular region] + GPCR/g-alpha-s/g-beta/g-gamma/GDP
Outputs: G-protein receptor/G-gamma/G-beta/Ligand + G-alpha-s/GTP
Where:
  Ligand = any of MIP-1beta (CCL4), NT (neurotransmitter), ET-1 (EDN1), gp120 (155971), CPI-17 activating receptor ligand, Epinephrine, Angiotensin II (AGT), fMLP, thrombofort (F2), SDF-1 (CXCL12), EOTAXIN (CCL11), Forskolin, befar (tn), Beta-adrenergic agonists
  GPCR/g-alpha-s/g-beta/g-gamma/GDP = complex of G-gamma (GNGT1), G-alpha-S (GNAS), G-protein Receptor, G-beta (GNB1), guanosine diphosphate
  G-protein Receptor = any of 5HT2c (HTR2C), Angiotensin R (AGTR2), ADRA1B, CCR5, AchR-M1 (CHRM1), EP1R (PTGER1), P2Y2 (P2RY2), CCR3, Endothelin receptor, CXCR4, FPR1, B2AR (ADRB2)
  Endothelin receptor = any of Endothelin receptor type B (EDNRB), Endothelin receptor type A (EDNRA)
  G-protein receptor/G-gamma/G-beta/Ligand = complex of Ligand, G-gamma (GNGT1), G-protein Receptor, G-beta (GNB1)
  G-alpha-s/GTP = complex of G-alpha-S (GNAS), gtp
Next: step 2

Reaction 2
Inputs: G-protein receptor/G-gamma/G-beta/Ligand
Outputs: Ligand/GPCR(+)/g-beta/g-gamma
Catalyst: GRK2
Where:
  Ligand/GPCR(+)/g-beta/g-gamma = complex of Ligand, G-gamma (GNGT1), G-beta (GNB1), G-protein Receptor {active}
  G-protein Receptor {active} = any of 5HT2c (HTR2C), Angiotensin R (AGTR2), ADRA1B, CCR5, AchR-M1 (CHRM1), EP1R (PTGER1), P2Y2 (P2RY2), CCR3, Endothelin receptor, CXCR4, FPR1, B2AR (ADRB2)
Next: step 3

Reaction 3: Complex assembly
Inputs: Arrestin (ARRB1) + Ligand/GPCR(+)/g-beta/g-gamma
Outputs: g-gamma/g-beta + Ligand/GPCR(+)/Arrestin
Where:
  g-gamma/g-beta = complex of G-gamma (GNGT1), G-beta (GNB1)
  Ligand/GPCR(+)/Arrestin = complex of Ligand, GPCR {active}, Arrestin (ARRB1)
Next: step 4

Reaction 4: Complex assembly
Inputs: ERK1 (MAPK3) + ERK2 (MAPK1) + MEK2 (MAP2K2) + MEK1 (MAP2K1) + RAF1 + Ligand/GPCR(+)/Arrestin
Outputs: Ligand/GPCR(+)/Arrestin/RAF1/MEK1/MEK2/ERK1/ERK2
Where:
  Ligand/GPCR(+)/Arrestin/RAF1/MEK1/MEK2/ERK1/ERK2 = complex of RAF1 {active}, GPCR {active}, Arrestin (ARRB1), ERK1 (MAPK3) {active}, MEK1 (MAP2K1) {active}, MEK2 (MAP2K2) {active}, ERK2 (MAPK1) {active}, Ligand
Next: step 5

Reaction 5
Inputs: Ligand/GPCR(+)/Arrestin/RAF1/MEK1/MEK2/ERK1/ERK2
Outputs: Ligand/GPCR(+)/Arrestin/RAF1/MEK1/MEK2/ERK1/ERK2(cy) [cytoplasm]
Catalyst: Dynamin (DNM1) {active}
Where:
  Ligand/GPCR(+)/Arrestin/RAF1/MEK1/MEK2/ERK1/ERK2(cy) = complex of GPCR {active}, Ligand, RAF1 {active}, Arrestin (ARRB1), ERK1 (MAPK3) {active}, MEK1 (MAP2K1) {active}, MEK2 (MAP2K2) {active}, ERK2 (MAPK1) {active}

Genes (31): 155971, ADRA1B, ADRB2, AGT, AGTR2, ARRB1, CCL11, CCL4, CCR3, CCR5, CHRM1, CXCL12, CXCR4, DNM1, EDN1, EDNRA, EDNRB, F2, FPR1, GNAS, GNB1, GNGT1, GRK2, HTR2C, MAP2K1, MAP2K2, MAPK1, MAPK3, P2RY2, PTGER1, RAF1